Organism: Homo sapiens

Regulation collected from pathway and interaction resources:
BIRC6+RPS27A complex activates [this gene product] [SIGNOR; PMID 34199813]
BIRC6+UBA52 complex activates [this gene product] [SIGNOR; PMID 34199813]
BIRC6+UBB complex activates [this gene product] [SIGNOR; PMID 34199813]
BIRC6+UBC complex activates [this gene product] [SIGNOR; PMID 34199813]
RPS27A+UBE2A complex activates [this gene product] [SIGNOR; PMID 34199813]
RPS27A+UBE2B complex activates [this gene product] [SIGNOR; PMID 34199813]
RPS27A+UBE2C complex activates [this gene product] [SIGNOR; PMID 34199813]
RPS27A+UBE2D1 complex activates [this gene product] [SIGNOR; PMID 34199813]
RPS27A+UBE2D2 complex activates [this gene product] [SIGNOR; PMID 34199813]
RPS27A+UBE2D3 complex activates [this gene product] [SIGNOR; PMID 34199813]
RPS27A+UBE2D4 complex activates [this gene product] [SIGNOR; PMID 34199813]
RPS27A+UBE2E1 complex activates [this gene product] [SIGNOR; PMID 34199813]
RPS27A+UBE2E2 complex activates [this gene product] [SIGNOR; PMID 34199813]
RPS27A+UBE2E3 complex activates [this gene product] [SIGNOR; PMID 34199813]
RPS27A+UBE2G1 complex activates [this gene product] [SIGNOR; PMID 34199813]
RPS27A+UBE2G2 complex activates [this gene product] [SIGNOR; PMID 34199813]
RPS27A+UBE2H complex activates [this gene product] [SIGNOR; PMID 34199813]
RPS27A+UBE2I complex activates [this gene product] [SIGNOR; PMID 34199813]
RPS27A+UBE2J1 complex activates [this gene product] [SIGNOR; PMID 34199813]
RPS27A+UBE2J2 complex activates [this gene product] [SIGNOR; PMID 34199813]
RPS27A+UBE2K complex activates [this gene product] [SIGNOR; PMID 34199813]
RPS27A+UBE2L3 complex activates [this gene product] [SIGNOR; PMID 34199813]
RPS27A+UBE2L5 complex activates [this gene product] [SIGNOR; PMID 34199813]
RPS27A+UBE2L6 complex activates [this gene product] [SIGNOR; PMID 34199813]
RPS27A+UBE2M complex activates [this gene product] [SIGNOR; PMID 34199813]
RPS27A+UBE2N complex activates [this gene product] [SIGNOR; PMID 34199813]
RPS27A+UBE2NL complex activates [this gene product] [SIGNOR; PMID 34199813]
RPS27A+UBE2Q1 complex activates [this gene product] [SIGNOR; PMID 34199813]
RPS27A+UBE2Q2 complex activates [this gene product] [SIGNOR; PMID 34199813]
RPS27A+UBE2R2 complex activates [this gene product] [SIGNOR; PMID 34199813]
RPS27A+UBE2S complex activates [this gene product] [SIGNOR; PMID 34199813]
RPS27A+UBE2T complex activates [this gene product] [SIGNOR; PMID 34199813]
RPS27A+UBE2U complex activates [this gene product] [SIGNOR; PMID 34199813]
RPS27A+UBE2V1 complex activates [this gene product] [SIGNOR; PMID 34199813]
RPS27A+UBE2V2 complex activates [this gene product] [SIGNOR; PMID 34199813]
RPS27A+UBE2W complex activates [this gene product] [SIGNOR; PMID 34199813]
RPS27A+UBE2Z complex activates [this gene product] [SIGNOR; PMID 34199813]
UBA52+UBE2A complex activates [this gene product] [SIGNOR; PMID 34199813]
UBA52+UBE2B complex activates [this gene product] [SIGNOR; PMID 34199813]
UBA52+UBE2C complex activates [this gene product] [SIGNOR; PMID 34199813]
UBA52+UBE2D1 complex activates [this gene product] [SIGNOR; PMID 34199813]
UBA52+UBE2D2 complex activates [this gene product] [SIGNOR; PMID 34199813]
UBA52+UBE2D3 complex activates [this gene product] [SIGNOR; PMID 34199813]
UBA52+UBE2D4 complex activates [this gene product] [SIGNOR; PMID 34199813]
UBA52+UBE2E1 complex activates [this gene product] [SIGNOR; PMID 34199813]
UBA52+UBE2E2 complex activates [this gene product] [SIGNOR; PMID 34199813]
UBA52+UBE2E3 complex activates [this gene product] [SIGNOR; PMID 34199813]
UBA52+UBE2G1 complex activates [this gene product] [SIGNOR; PMID 34199813]
UBA52+UBE2G2 complex activates [this gene product] [SIGNOR; PMID 34199813]
UBA52+UBE2H complex activates [this gene product] [SIGNOR; PMID 34199813]
UBA52+UBE2I complex activates [this gene product] [SIGNOR; PMID 34199813]
UBA52+UBE2J1 complex activates [this gene product] [SIGNOR; PMID 34199813]
UBA52+UBE2J2 complex activates [this gene product] [SIGNOR; PMID 34199813]
UBA52+UBE2K complex activates [this gene product] [SIGNOR; PMID 34199813]
UBA52+UBE2L3 complex activates [this gene product] [SIGNOR; PMID 34199813]
UBA52+UBE2L5 complex activates [this gene product] [SIGNOR; PMID 34199813]
UBA52+UBE2L6 complex activates [this gene product] [SIGNOR; PMID 34199813]
UBA52+UBE2M complex activates [this gene product] [SIGNOR; PMID 34199813]
UBA52+UBE2N complex activates [this gene product] [SIGNOR; PMID 34199813]
UBA52+UBE2NL complex activates [this gene product] [SIGNOR; PMID 34199813]
UBA52+UBE2Q1 complex activates [this gene product] [SIGNOR; PMID 34199813]
UBA52+UBE2Q2 complex activates [this gene product] [SIGNOR; PMID 34199813]
UBA52+UBE2R2 complex activates [this gene product] [SIGNOR; PMID 34199813]
UBA52+UBE2S complex activates [this gene product] [SIGNOR; PMID 34199813]
UBA52+UBE2T complex activates [this gene product] [SIGNOR; PMID 34199813]
UBA52+UBE2U complex activates [this gene product] [SIGNOR; PMID 34199813]
UBA52+UBE2V1 complex activates [this gene product] [SIGNOR; PMID 34199813]
UBA52+UBE2V2 complex activates [this gene product] [SIGNOR; PMID 34199813]
UBA52+UBE2W complex activates [this gene product] [SIGNOR; PMID 34199813]
UBA52+UBE2Z complex activates [this gene product] [SIGNOR; PMID 34199813]
UBB+UBE2A complex activates [this gene product] [SIGNOR; PMID 34199813]
UBB+UBE2B complex activates [this gene product] [SIGNOR; PMID 34199813]
UBB+UBE2C complex activates [this gene product] [SIGNOR; PMID 34199813]
UBB+UBE2D1 complex activates [this gene product] [SIGNOR; PMID 34199813]
UBB+UBE2D2 complex activates [this gene product] [SIGNOR; PMID 34199813]
UBB+UBE2D3 complex activates [this gene product] [SIGNOR; PMID 34199813]
UBB+UBE2D4 complex activates [this gene product] [SIGNOR; PMID 34199813]
UBB+UBE2E1 complex activates [this gene product] [SIGNOR; PMID 34199813]
UBB+UBE2E2 complex activates [this gene product] [SIGNOR; PMID 34199813]
UBB+UBE2E3 complex activates [this gene product] [SIGNOR; PMID 34199813]
UBB+UBE2G1 complex activates [this gene product] [SIGNOR; PMID 34199813]
UBB+UBE2G2 complex activates [this gene product] [SIGNOR; PMID 34199813]
UBB+UBE2H complex activates [this gene product] [SIGNOR; PMID 34199813]
UBB+UBE2I complex activates [this gene product] [SIGNOR; PMID 34199813]
UBB+UBE2J1 complex activates [this gene product] [SIGNOR; PMID 34199813]
UBB+UBE2J2 complex activates [this gene product] [SIGNOR; PMID 34199813]
UBB+UBE2K complex activates [this gene product] [SIGNOR; PMID 34199813]
UBB+UBE2L3 complex activates [this gene product] [SIGNOR; PMID 34199813]
UBB+UBE2L5 complex activates [this gene product] [SIGNOR; PMID 34199813]
UBB+UBE2L6 complex activates [this gene product] [SIGNOR; PMID 34199813]
UBB+UBE2M complex activates [this gene product] [SIGNOR; PMID 34199813]
UBB+UBE2N complex activates [this gene product] [SIGNOR; PMID 34199813]
UBB+UBE2NL complex activates [this gene product] [SIGNOR; PMID 34199813]
UBB+UBE2Q1 complex activates [this gene product] [SIGNOR; PMID 34199813]
UBB+UBE2Q2 complex activates [this gene product] [SIGNOR; PMID 34199813]
UBB+UBE2R2 complex activates [this gene product] [SIGNOR; PMID 34199813]
UBB+UBE2S complex activates [this gene product] [SIGNOR; PMID 34199813]
UBB+UBE2T complex activates [this gene product] [SIGNOR; PMID 34199813]
UBB+UBE2U complex activates [this gene product] [SIGNOR; PMID 34199813]
UBB+UBE2V1 complex activates [this gene product] [SIGNOR; PMID 34199813]
UBB+UBE2V2 complex activates [this gene product] [SIGNOR; PMID 34199813]
UBB+UBE2W complex activates [this gene product] [SIGNOR; PMID 34199813]
UBB+UBE2Z complex activates [this gene product] [SIGNOR; PMID 34199813]
UBC+UBE2A complex activates [this gene product] [SIGNOR; PMID 34199813]
UBC+UBE2B complex activates [this gene product] [SIGNOR; PMID 34199813]
UBC+UBE2C complex activates [this gene product] [SIGNOR; PMID 34199813]
UBC+UBE2D1 complex activates [this gene product] [SIGNOR; PMID 34199813]
UBC+UBE2D2 complex activates [this gene product] [SIGNOR; PMID 34199813]
UBC+UBE2D3 complex activates [this gene product] [SIGNOR; PMID 34199813]
UBC+UBE2D4 complex activates [this gene product] [SIGNOR; PMID 34199813]
UBC+UBE2E1 complex activates [this gene product] [SIGNOR; PMID 34199813]
UBC+UBE2E2 complex activates [this gene product] [SIGNOR; PMID 34199813]
UBC+UBE2E3 complex activates [this gene product] [SIGNOR; PMID 34199813]
UBC+UBE2G1 complex activates [this gene product] [SIGNOR; PMID 34199813]
UBC+UBE2G2 complex activates [this gene product] [SIGNOR; PMID 34199813]
UBC+UBE2H complex activates [this gene product] [SIGNOR; PMID 34199813]
UBC+UBE2I complex activates [this gene product] [SIGNOR; PMID 34199813]
UBC+UBE2J1 complex activates [this gene product] [SIGNOR; PMID 34199813]
UBC+UBE2J2 complex activates [this gene product] [SIGNOR; PMID 34199813]
UBC+UBE2K complex activates [this gene product] [SIGNOR; PMID 34199813]
UBC+UBE2L3 complex activates [this gene product] [SIGNOR; PMID 34199813]
UBC+UBE2L5 complex activates [this gene product] [SIGNOR; PMID 34199813]
UBC+UBE2L6 complex activates [this gene product] [SIGNOR; PMID 34199813]
UBC+UBE2M complex activates [this gene product] [SIGNOR; PMID 34199813]
UBC+UBE2N complex activates [this gene product] [SIGNOR; PMID 34199813]
UBC+UBE2NL complex activates [this gene product] [SIGNOR; PMID 34199813]
UBC+UBE2Q1 complex activates [this gene product] [SIGNOR; PMID 34199813]
UBC+UBE2Q2 complex activates [this gene product] [SIGNOR; PMID 34199813]
UBC+UBE2R2 complex activates [this gene product] [SIGNOR; PMID 34199813]
UBC+UBE2S complex activates [this gene product] [SIGNOR; PMID 34199813]
UBC+UBE2T complex activates [this gene product] [SIGNOR; PMID 34199813]
UBC+UBE2U complex activates [this gene product] [SIGNOR; PMID 34199813]
UBC+UBE2V1 complex activates [this gene product] [SIGNOR; PMID 34199813]
UBC+UBE2V2 complex activates [this gene product] [SIGNOR; PMID 34199813]
UBC+UBE2W complex activates [this gene product] [SIGNOR; PMID 34199813]
UBC+UBE2Z complex activates [this gene product] [SIGNOR; PMID 34199813]
FOXP3 (Forkhead box protein P3) regulates transcription of [this gene product] [HTRIdb; PMID 20554955]
Binding partners, no direction known: CAMLG [BioGRID, Lit-BM-17; PMID 20553626]

Intercellular roles and location: intracellular, transmembrane, transmembrane predicted

Target: RNF122
Identifier: Q9H9V4
Protein name: RING finger protein 122